Thiamine diphosphate biosynthesis in Listeria monocytogenes serotype 4b (strain F2365)

Class: Cofactor biosynthesis

Member: Probable tRNA sulfurtransferase, gene thiI (LMOf2365_1614), UniProt Q71Z75, EC 2.8.1.4
  [ThiI sulfur-carrier protein]-S-sulfanyl-L-cysteine + a uridine in tRNA + 2 reduced [2Fe-2S]-[ferredoxin] + ATP + H(+) = [ThiI sulfur-carrier protein]-L-cysteine + a 4-thiouridine in tRNA + 2 oxidized [2Fe-2S]-[ferredoxin] + AMP + diphosphate [RHEA:24176]
  [ThiS sulfur-carrier protein]-C-terminal Gly-Gly-AMP + S-sulfanyl-L-cysteinyl-[cysteine desulfurase] + AH2 = [ThiS sulfur-carrier protein]-C-terminal-Gly-aminoethanethioate + L-cysteinyl-[cysteine desulfurase] + A + AMP + 2 H(+) [RHEA:43340]
  Location: Cytoplasm
  Evidence for the pathway: by sequence model

Sub-pathway: 4-methyl-5-(2-phosphoethyl)-thiazole from 5-(2-hydroxyethyl)-4-methylthiazole
Step 1 of 1: Hydroxyethylthiazole kinase, gene thiM (LMOf2365_0334), UniProt Q723Z1, EC 2.7.1.50
  5-(2-hydroxyethyl)-4-methylthiazole + ATP = 4-methyl-5-(2-phosphooxyethyl)-thiazole + ADP + H(+) [RHEA:24212]
  Cofactors: Mg(2+)
  Function: Catalyzes the phosphorylation of the hydroxyl group of 4-methyl-5-beta-hydroxyethylthiazole (THZ).
  Evidence for the pathway: by sequence model

Sub-pathway: thiamine phosphate from 4-amino-2-methyl-5-diphosphomethylpyrimidine and 4-methyl-5-(2-phosphoethyl)-thiazole
Step 1 of 1: Thiamine-phosphate synthase, gene thiE (LMOf2365_0336), UniProt Q723Y9, EC 2.5.1.3
  2-[(2R,5Z)-2-carboxy-4-methylthiazol-5(2H)-ylidene]ethyl phosphate + 4-amino-2-methyl-5-(diphosphooxymethyl)pyrimidine + 2 H(+) = thiamine phosphate + CO2 + diphosphate [RHEA:47844]
  2-(2-carboxy-4-methylthiazol-5-yl)ethyl phosphate + 4-amino-2-methyl-5-(diphosphooxymethyl)pyrimidine + 2 H(+) = thiamine phosphate + CO2 + diphosphate [RHEA:47848]
  4-methyl-5-(2-phosphooxyethyl)-thiazole + 4-amino-2-methyl-5-(diphosphooxymethyl)pyrimidine + H(+) = thiamine phosphate + diphosphate [RHEA:22328]
  Cofactors: Mg(2+)
  Function: Condenses 4-methyl-5-(beta-hydroxyethyl)thiazole monophosphate (THZ-P) and 2-methyl-4-amino-5-hydroxymethyl pyrimidine pyrophosphate (HMP-PP) to form thiamine monophosphate (TMP).
  Evidence for the pathway: by sequence model
